A scenario is the conversion of a defined substrate into a defined product. Each reaction list is pooled over the scenarios named above it and their alternative paths, so a single conversion may use only some of its reactions.

Scenarios: Galactarate to Dioxopentanoate; Galactarate to Pyruvate and Glycerate3P; Glucarate to Dioxopentanoate; Glucarate to Pyruvate and Glycerate3P
  ATP + Glycerate <=> ADP + H+ + 3-Phosphoglycerate (EC 2.7.1.31)
  NAD + Glycerate <=> NADH + H+ + Tartronate semialdehyde (EC 1.1.1.60)
  5-Dehydro-4-deoxy-D-glucarate <=> Pyruvate + Tartronate semialdehyde (EC 4.1.2.20)
  D-Glucarate <=> H2O + 5-Dehydro-4-deoxy-D-glucarate (EC 4.2.1.40)
  H+ + 5-Dehydro-4-deoxy-D-glucarate => H2O + CO2 + 2,5-Dioxopentanoate (EC 4.2.1.41)
  D-Mucic acid => H2O + 5-Dehydro-4-deoxy-D-glucarate (EC 4.2.1.42)

The SEED subsystem above is D-galactarate, D-glucarate and D-glycerate catabolism.